# NikR regulon

Organism: Desulfovibrio desulfuricans G20
Source: RegPrecise 3
Regulator type: Transcription factor
Regulation mode: repressor
Size: 9 genes in 3 operons
Method: comparative genomics reconstruction; positions are relative to the first gene's start codon

Regulated operons:
- hysB-hysA. Site: GTCTCAG-(13)-GTAAAAC at -65 (score 5.7). Genes: hysB (Dde_2134): [Ni/Fe] hydrogenase, group 1, small subunit; hysA (Dde_2135): [Ni/Fe] hydrogenase, group 1, large subunit; selenocysteine-containing.
- hydA2-hydB2. Sites: GTGGTAG-(13)-ATAGCAC at -122 (score 5.2); GTATTAC-(13)-GTAACAC at -82 (score 7.4). Genes: hydA2 (Dde_2281): Periplasmic [Fe] hydrogenase large subunit (EC 1.12.7.2); hydB2 (Dde_2280): Periplasmic [Fe] hydrogenase small subunit (EC 1.12.7.2).
- nikK-nikM-nikL-nikQ-nikO. Site: GTGTTAT-(13)-GTAACAC at -105 (score 7.3). Genes: nikK (Dde_1189): Additional periplasmic component NikK of nickel ECF transporter; nikM (Dde_1190): Substrate-specific component NikM of nickel ECF transporter; nikL (Dde_1191): Additional component NikL of nickel ECF transporter; nikQ (Dde_1192): Transmembrane component NikQ of energizing module of nickel ECF transporter; nikO (Dde_1193): ATPase component NikO of energizing module of nickel ECF transporter.

Biological process: Nickel homeostasis
Effector: Nickel ion, (Ni2+)
Regulator family: NikR
Regulator locus tag: Dde_2956
Regulog: NikR - Desulfovibrionales
